# Glycogenin-2 (GLG2, YJL137C, UniProt P47011); also called Glycogen synthesis initiator protein 2, Glycogenin glucosyltransferase 2

Organism: Saccharomyces cerevisiae S288C
EC: 2.4.1.186
Location: Cytoplasm
General function: Involved in transferase activity, transferring glycosyl groups
Specific function: Self-glucosylating initiator of glycogen synthesis. Catalyzes the formation of a short alpha (1,4)-glucosyl chain covalently attached via a glucose 1-O-tyrosyl linkage to internal tyrosine residues. These chains act as primers for the elongation reaction catalyzed by glycogen synthase. Capable of transferring glucosyl residues to unbound acceptors such as free oligoglucans or oligoglucan derivatives

## Metabolites
Uridine diphosphate glucose; Uridine 5'-diphosphate

## Gene Ontology
Function: transferase activity; transferase activity, transferring glycosyl groups; catalytic activity

## References
PMID 8524228, PMID 8813765, PMID 8641269, PMID 8900126, PMID 14562095, PMID 14562106, PMID 15479227